CASP8: innate immunity interactions
Curated in InnateDB. Organism: Homo sapiens.

- CARD11 interacts with CASP8 (physical association). coimmunoprecipitation, T cell, T-lymphocyte cell line, PMID 18625728; affinity chromatography technology, PMID 18625728
- CASP8 interacts with DDX3X (physical association). anti bait coimmunoprecipitation, epithelial cell, cervical cancer cell line, PMID 21419663
- CASP8 physically associates with CASP8 (physical association). gst pull down, PMID 9774341; x-ray crystallography, PMID 10508784; x-ray crystallography, PMID 10508785; enzymatic study, PMID 11832478; enzymatic study, PMID 8962078; two hybrid, PMID 16169070; enzymatic study, PMID 17290218; x-ray crystallography, PMID 11260720
- CASP8 physically interacts with CFLAR (physical interaction). anti tag coimmunoprecipitation, kidney cell line, PMID 15024054; coimmunoprecipitation, mononuclear cell, peripheral blood, PMID 17047155; anti tag coimmunoprecipitation, kidney cell line, PMID 9380701; pull down, PMID 9326610; two hybrid, PMID 9326610; two hybrid, PMID 9289491; enzymatic study, PMID 19343040; pull down, PMID 9228018; two hybrid, PMID 9228018; affinity chromatography technology, PMID 9326610; x-ray crystallography, PMID 19416807
- CASP8 physically interacts with CHUK (physical interaction). anti tag coimmunoprecipitation, kidney cell line, PMID 11002417
- CASP8 physically interacts with DEDD (physical interaction). gst pull down, PMID 9774341; anti tag coimmunoprecipitation, kidney cell line, PMID 9774341; pull down, PMID 11965497; pull down, PMID 9774341
- CASP8 physically interacts with FADD (physical interaction). gst pull down, PMID 9774341; coimmunoprecipitation, mononuclear cell, peripheral blood, PMID 17047155; fluorescent resonance energy transfer, kidney cell line, PMID 16410793; anti tag coimmunoprecipitation, kidney cell line, PMID 16410793; anti tag coimmunoprecipitation, kidney cell line, PMID 12220669; two hybrid, PMID 8681376; two hybrid, PMID 12107169; pull down, PMID 9228018; two hybrid, PMID 15782135; pull down, PMID 21785459; two hybrid, PMID 21988832; pull down, PMID 20829884; coimmunoprecipitation, PMID 12220669
- CASP8 physically interacts with FAS (physical interaction). gst pull down, T cell, T-lymphocyte cell line, PMID 12721308; unspecified method, PMID 10196099; coimmunoprecipitation, kidney cell line, PMID 9208847; coimmunoprecipitation, monocyte, histiocytic lymphoma cell, PMID 17047155; coimmunoprecipitation, epithelial cell, prostate adenocarcinoma cell, PMID 17898872; coimmunoprecipitation, PMID 15665818
- CASP8 physically interacts with FAS (physical interaction; CASP8 dna). gst pull down, T cell, T-lymphocyte cell line, PMID 12721308; unspecified method, PMID 10196099; coimmunoprecipitation, kidney cell line, PMID 9208847; coimmunoprecipitation, monocyte, histiocytic lymphoma cell, PMID 17047155; coimmunoprecipitation, epithelial cell, prostate adenocarcinoma cell, PMID 17898872; coimmunoprecipitation, PMID 15665818
- CASP8 physically interacts with MAPK14 (physical interaction). coimmunoprecipitation, neutrophil, blood, PMID 14970175
- CASP8 physically interacts with TRAF2 (physical interaction). coimmunoprecipitation, monocyte, histiocytic lymphoma cell, PMID 17047155
- CASP8 physically interacts with Traf6 (physical interaction). fluorescent resonance energy transfer, epithelial cell, cervical cancer cell line, PMID 16436380
- Cleavage reaction involving APP and CASP8 (cleavage reaction). protease assay, PMID 10409650
- Cleavage reaction involving ATG4D and CASP8 (cleavage reaction; CASP8 as enzyme, ATG4D as enzyme target). protease assay, PMID 19549685
- Cleavage reaction involving BID and CASP8 (cleavage). protease assay, PMID 18458084
- Cleavage reaction involving CASP3 and CASP8 (cleavage; CASP8 as enzyme, CASP3 as enzyme target). protease assay, PMID 18458084
- Cleavage reaction involving CASP3 and CASP8 (protein cleavage; CASP3 as enzyme, CASP8 as enzyme target). protease assay, PMID 17179148; protease assay, T cell, T-lymphocyte cell line, PMID 15014070
- Cleavage reaction involving CASP3 and CASP8 (protein cleavage; CASP8 as enzyme, CASP3 as enzyme target). protease assay, PMID 17179148; protease assay, T cell, T-lymphocyte cell line, PMID 15014070
- Cleavage reaction involving CASP8 and Birc6 (cleavage; Birc6 as enzyme target, CASP8 as enzyme). protease assay, PMID 15200957
- Cleavage reaction involving CASP8 and Casp14 (protein cleavage; CASP8 as enzyme, Casp14 as enzyme target). protease assay, PMID 9823333
- Cleavage reaction involving CASP8 and PLA2G4A (cleavage; PLA2G4A as enzyme, CASP8 as enzyme target). protease assay, PMID 9875225
- Cleavage reaction involving CASP8 and TRAF1 (cleavage; CASP8 as enzyme, TRAF1 as enzyme target). cleavage reaction, PMID 11098060
- Cleavage reaction involving CFLAR and CASP8 (cleavage reaction). protease assay, PMID 12097160
- Cleavage reaction involving COPS6 and CASP8 (cleavage; COPS6 as enzyme target, CASP8 as enzyme). cleavage reaction, PMID 17337451
- Cleavage reaction involving GZMB and CASP8 (protein cleavage; GZMB as enzyme, CASP8 as enzyme target). protease assay, T cell, T-lymphocyte cell line, PMID 15569669; protease assay, T cell, T-lymphocyte cell line, PMID 17283187; protease assay, T cell, T-lymphocyte cell line, PMID 19103589
- Cleavage reaction involving HDAC7 and CASP8 (cleavage; CASP8 as enzyme, HDAC7 as enzyme target). protease assay, PMID 18458084
- Complex of 3 interactors (cleavage reaction; CASP8 as enzyme, PLA2G4A as enzyme target). enzymatic study, PMID 9875225
- Complex of 3 interactors (physical association). anti bait coimmunoprecipitation, epithelial cell, lung cancer cell line, PMID 22421964
- Complex of 3 interactors (physical association). anti tag coimmunoprecipitation, embryonic kidney cell line, PMID 12646168
- Complex of 3 interactors (physical association). anti tag coimmunoprecipitation, kidney cell line, PMID 9208847
- Complex of 4 interactors (physical association). anti bait coimmunoprecipitation, epithelial cell, lung cancer cell line, PMID 22421964
- Complex of 5 interactors (physical association). anti bait coimmunoprecipitation, epithelial cell, lung cancer cell line, PMID 22421964
- Complex of 5 interactors (physical association). anti bait coimmunoprecipitation, lymphocyte, PMID 15993755
- Complex of 5 interactors (physical association). coimmunoprecipitation, monocyte, histiocytic lymphoma cell, PMID 15357952
- Complex of 6 interactors (physical association). fluorescence microscopy, monocyte, peripheral blood, PMID 24803432
- Complex of 8 interactors (physical association). anti bait coimmunoprecipitation, epithelial cell, lung cancer cell line, PMID 22421964
- DDX58 interacts with CASP8 (physical association). anti bait coimmunoprecipitation, epithelial cell, cervical cancer cell line, PMID 21419663; anti tag coimmunoprecipitation, epithelial cell, embryonic kidney cell line, PMID 21419663
- DDX58 physically interacts with CASP8 (physical interaction). anti bait coimmunoprecipitation, PMID 21419663
- DEDD2 physically interacts with CASP8 (physical interaction). anti tag coimmunoprecipitation, kidney cell line, PMID 12527898; pull down, PMID 11965497
- EP300 interacts with CASP8 (physical association; CASP8 dna). chromatin immunoprecipitation assays, T cell, T-lymphocyte cell line, PMID 15286281
- HIST4H4 physically interacts with CASP8 (physical interaction). chromatin immunoprecipitation assays, neuroblast, neuroblastoma cell line, PMID 17036321
- IFT57 physically interacts with CASP8 (physical interaction). classical fluorescence spectroscopy, PMID 17898872
- IKBKB physically interacts with CASP8 (physical interaction). anti tag coimmunoprecipitation, kidney cell line, PMID 11002417
- ILK interacts with CASP8 (physical association). coimmunoprecipitation, promyelocytic leukemia cell, PMID 16936772
- IRF1 interacts with CASP8 (transcriptional regulation). affinity chromatography technology, neuroblast, neuroblastoma cell line, PMID 17036321; chromatin immunoprecipitation assays, neuroblast, neuroblastoma cell line, PMID 17036321; electrophoretic mobility supershift assay, epithelial cell, breast adenocarcinoma cell line, PMID 14993214
- IRF1 interacts with CASP8 (transcriptional regulation; CASP8 dna). affinity chromatography technology, neuroblast, neuroblastoma cell line, PMID 17036321; chromatin immunoprecipitation assays, neuroblast, neuroblastoma cell line, PMID 17036321; electrophoretic mobility supershift assay, epithelial cell, breast adenocarcinoma cell line, PMID 14993214
- IRF2 interacts with CASP8 (transcriptional regulation). affinity chromatography technology, neuroblast, neuroblastoma cell line, PMID 17036321; chromatin immunoprecipitation assays, neuroblast, neuroblastoma cell line, PMID 17036321
- IRF5 interacts with CASP8 (physical association). chromatin immunoprecipitation assays, epithelial cell, colorectal cancer cell line, PMID 19028697
- MAP3K14 physically interacts with CASP8 (physical interaction). anti tag coimmunoprecipitation, kidney cell line, PMID 11002417
- MAVS interacts with CASP8 (physical association). anti bait coimmunoprecipitation, epithelial cell, cervical cancer cell line, PMID 21419663; anti tag coimmunoprecipitation, epithelial cell, embryonic kidney cell line, PMID 21419663
- PIK3R1 interacts with CASP8 (physical association). coimmunoprecipitation, epithelial cell, epidermis, PMID 18089778; pull down, PMID 18089778
- Phosphorylation of CASP8 by MAPK14 (phosphorylation; MAPK14 as enzyme, CASP8 as enzyme target). in-gel kinase assay, neutrophil, blood, PMID 14970175
- RIPK1 interacts with CASP8 (physical association). coimmunoprecipitation, epithelial cell, breast adenocarcinoma cell line, PMID 18570872; anti bait coimmunoprecipitation, epithelial cell, cervical cancer cell line, PMID 21419663; affinity chromatography technology, PMID 19060883; affinity chromatography technology, PMID 11002417; affinity chromatography technology, PMID 21282461; affinity chromatography technology, PMID 18570872; affinity chromatography technology, PMID 21737329; affinity chromatography technology, PMID 22179575; affinity chromatography technology, PMID 20825417; affinity chromatography technology, PMID 19773432; pull down, PMID 12884866; anti bait coimmunoprecipitation, epithelial cell, lung cancer cell line, PMID 22421964; affinity chromatography technology, PMID 19373245; affinity chromatography technology, PMID 22585859; affinity chromatography technology, PMID 21458669; affinity chromatography technology, PMID 17047155; affinity chromatography technology, PMID 22274400; affinity chromatography technology, PMID 22864571; affinity chromatography technology, PMID 23972990; affinity chromatography technology, PMID 24577083; anti bait coimmunoprecipitation, PMID 19060883; anti bait coimmunoprecipitation, PMID 23955153
- RIPK1 physically interacts with CASP8 (physical interaction). anti tag coimmunoprecipitation, kidney cell line, PMID 11002417; coimmunoprecipitation, mononuclear cell, peripheral blood, PMID 17047155; pull down, PMID 21737329
- SPARC interacts with CASP8 (physical association). anti bait coimmunoprecipitation, colorectal cancer cell line, PMID 17897953
- TANK interacts with CASP8 (physical association). anti bait coimmunoprecipitation, epithelial cell, cervical cancer cell line, PMID 21419663
- TBK1 interacts with CASP8 (physical association). anti bait coimmunoprecipitation, epithelial cell, cervical cancer cell line, PMID 21419663
- TNFRSF10A physically interacts with CASP8 (physical interaction; CASP8 dna). coimmunoprecipitation, B cell, B-lymphoblastoid cell line, PMID 10894161; coimmunoprecipitation, monocyte, histiocytic lymphoma cell, PMID 17047155; coimmunoprecipitation, epithelial cell, prostate adenocarcinoma cell, PMID 17898872; enzymatic study, PMID 19343040
- TNFRSF10B physically interacts with CASP8 (physical interaction; CASP8 dna). gst pull down, T cell, T-lymphocyte cell line, PMID 12721308; coimmunoprecipitation, monocyte, histiocytic lymphoma cell, PMID 17047155; enzymatic study, PMID 19343040
- TNFSF10 physically interacts with CASP8 (physical interaction; TNFSF10 dna). anti tag coimmunoprecipitation, colonic cancer cell line, PMID 10894161
- TRADD physically interacts with CASP8 (physical interaction; CASP8 dna). coimmunoprecipitation, monocyte, histiocytic lymphoma cell, PMID 17047155; coimmunoprecipitation, T cell, T-lymphocyte cell line, PMID 15173123
- TRAF6 physically interacts with CASP8 (physical interaction). coimmunoprecipitation, kidney cell line, PMID 16920630; gst pull down, PMID 16920630; fluorescent resonance energy transfer, epithelial cell, cervical cancer cell line, PMID 16436380